# N-arachidonyl glycine receptor
KEGG ortholog K08410
Symbol: GPR18

[Functional classification]
  KEGG Orthology (KO) > Brite Hierarchies > Protein families: signaling and cellular processes > G protein-coupled receptors
  G protein-coupled receptors > Rhodopsin family > Lipid > Arachidonylglycine

[Genes in model organisms]
  Homo sapiens (human): GPR18
  Mus musculus (house mouse): Gpr18
  Rattus norvegicus (rat): Gpr18
  Danio rerio (zebrafish): gpr18

[References]
  Gantz I et al. Cloning and chromosomal localization of a gene (GPR18) encoding a novel seven transmembrane receptor highly expressed in spleen and testis. Genomics 42:462-6 (1997) PMID:9205118
